Pathway: NOTCH Signaling and Myogenesis
Organism: Homo sapiens
SIGNOR pathway: SIGNOR-NOTCH_MyogenesisView

Causal relations, from stimulus to outcome:
NOTCH1 (Neurogenic locus notch homolog protein 1) is a component of RBPJ/NOTCH (complex).
  Evidence (PMID 7566092; Homo sapiens): Here we show that activated forms of mNotch associate with the human analogue of Su(H), KBF2/RBP-Jk and act as transcriptional activators through the KBF2-binding sites of the HES-1 promoter.

DLL1 (Delta-like protein 1) up-regulates the activity of NOTCH1 by binding.
  Evidence (PMID 16140393; Homo sapiens, B-lymphocyte): Notch signaling is a highly conserved pathway involved in cell fate choice during development with Delta and Jagged constituting the two evolutionary conserved families of Notch ligands. These ligands are transmembrane proteins with conserved biochemical structure that share their receptors and signal through a common mechanism. Upon ligand binding Notch receptors are proteoliticaly cleaved, the intracellular domain of Notch (NICD) is released and translocated to the nucleus, where it activates target genes. In mammals, four receptors and five ligands have been described. Delta-1, Delta-3 and Delta-4 are homologues to Drosophila Delta and Jagged-1 and Jagged-2 to Drosophila Serrate.

NUMB (Protein numb homolog) destabilizes NOTCH1 by ubiquitination.
  Evidence (PMID 12682059; Homo sapiens, HEK-293 cell): Mammalian numb proteins promote notch1 receptor ubiquitination and degradation of the notch1 intracellular domain

DLK1 (Protein delta homolog 1) down-regulates the activity of NOTCH1 by binding.
  Evidence (PMID 21419176; Mus musculus, MEF cell): Moreover, the interaction of DLK1 with NOTCH1 caused an inhibition of basal NOTCH signaling in preadipocytes and mesenchymal multipotent cells. In this work, we demonstrate, for the first time, that DLK2 interacts with itself, with DLK1, and with the same NOTCH1 receptor region as DLK1 does. We demonstrate also that the interaction of DLK2 with NOTCH1 similarly results in an inhibition of NOTCH signaling in preadipocytes and Mouse Embryo fibloblasts.

gamma-secretase (complex: PSEN1, NCSTN, APH1A, PSENEN) up-regulates the activity of NOTCH1 by cleavage.
  Evidence (PMID 25610395; Homo sapiens): The membrane-bound Notch segment that results from this cleavage, known as Notch Intracellular Truncation domain (NEXT), is a γ-secretase substrate. γ-Secretase performs the subsequent cleavage at S3, releasing Notch intracellular domain (NICD) from the membrane and allowing for signal transduction through binding with the CBL-1, Su(H), Lag-1 family of DNA binding proteins.

NOTCH1 increases the expression of NOTCH1 by transcriptional regulation (indirect).
  Evidence (PMID 16990763; Homo sapiens, T-lymphocyte): Other notch target genes identi?ed In the thymoma cell line were dtx1 (gene for deltex1), i?-202, i?-204, i?-D3, adam19 (meltrinb).24 a number of other genes have been reported as being notch targets, including notch1 itself,28 nrarp in xenopus embryos,29 bcl2 in thymoma cells,30 ccnd1 (gene for cyclin d1) in a kidney cell line,31 dkn1a (gene for cyclindependent kinase inhibitor 1a (p21, cip1)) in keratinocytes32 and tcf3 (gene for e2a).

NOTCH1 increases the expression of HEY1 by transcriptional regulation.
  Evidence (PMID 11486044; Mus musculus): These data establish that HERP2 is a novel primary target gene of Notch that, together with HES, may effect diverse biological activities of Notch

NOTCH1 increases the expression of HES1 by transcriptional regulation (indirect).
  Evidence (PMID 19165418; Homo sapiens): Several lines of evidence have suggested that these genes are indeed direct notch target genes: a) the promoters of hes1, hes5 and hes7 as well as hey1, hey2 and heyl subfamily of hes, related with yrpw motif) can be activated by a constitutive active form of notch1.

NOTCH1 increases the expression of PAX7 (indirect).
  Evidence (PMID 22493066; Homo sapiens, skeletal muscle, satellite cell): Constitutive Notch Activation Upregulates Pax7 and Promotes the Self-Renewal of Skeletal Muscle Satellite Cells

PAX7 (Paired box protein Pax-7) increases the expression of MYOD1 by transcriptional regulation (indirect).
  Evidence (PMID 18854138; Homo sapiens): Our cell-based assays and in vitro studies reveal a tight codependent partnership between foxo3 and pax3/7 to coordinately recruit rna polymerase ii and form a preinitiation complex (pic) to activate myod transcription in myoblasts.

PAX7 destabilizes MYOD1 (indirect).
  Evidence (PMID 17548510; Mus musculus): Previously, we showed that Pax7 overexpression in adult primary myoblasts down-regulates MyoD and prevents myogenin induction, inhibiting myogenesis. We show that Pax7 prevents muscle differentiation independently of its transcriptional activity, affecting MyoD function. [...] Pax7 expression affects MyoD protein stability

PAX7 down-regulates Skeletal_muscle_differentiation (phenotype) (indirect).
  Evidence (PMID 22493066; Homo sapiens, skeletal muscle, satellite cell): Constitutive Notch Activation Upregulates Pax7 and Promotes the Self-Renewal of Skeletal Muscle Satellite Cells

PAX7 up-regulates Quiescence (phenotype) (indirect).
  Evidence (PMID 15843801; Homo sapiens): We have identified a new cell population that expresses the transcription factors pax3 and pax7 (paired box proteins 3 and 7) but no skeletal-muscle-specific markers.
  Evidence (PMID 15501225; skeletal muscle): Our work presented here provides a possible mechanism involving Pax-7 that allow satellite cells to exit the cell cycle, down-regulate MyoD, and prevent myogenin induction, phenotypes characteristic of the quiescent satellite cell.

HES1 (Transcription factor HES-1) down-regulates the activity of RBPJ/NOTCH (complex) by binding.
  Evidence (PMID 16682003; Mus musculus, heart): Here we show that hrt2 and hes1 interact with rbp-jkappa to negatively regulate notch-dependent activation of hrt and hes expression.

HES1 represses the expression of DTX1 by transcriptional regulation (indirect).
  Evidence (PMID 20208568; Homo sapiens, osteosarcoma cell): The notch target gene hes1 causes transcriptional inhibition of deltex1 by directly binding to the promoter of deltex1.

HES1 represses the expression of MYOD1 by transcriptional regulation (indirect).
  Evidence (PMID 10066785; Mus musculus, C2C12 cell, muscle): Notch signaling up-regulated hes1 mrna expression within 1 h and subsequently reduced expression of myod mrna.

HES1 down-regulates the activity of MYOD1 by transcriptional regulation.
  Evidence (PMID 10066785; Mus musculus, C2C12 cell): Notch signaling up-regulated HES1 mRNA expression within 1 h and subsequently reduced expression of MyoD mRNA

HEY1 (Hairy/enhancer-of-split related with YRPW motif protein 1) represses the expression of MEF2C by transcriptional regulation (indirect).
  Evidence (PMID 19917614; Mus musculus): Our results indicate instead that hey1 is recruited to the promoter regions of myogenin and mef2c, two genes whose induction is critical for myogenesis.

HEY1 represses the expression of MYOG by transcriptional regulation (indirect).
  Evidence (PMID 19917614; Mus musculus, C2C12 cell, myoblast, muscle, skeletal muscle): Our results indicate instead that hey1 is recruited to the promoter regions of myogenin and mef2c, two genes whose induction is critical for myogenesis.

RBPJ/NOTCH (complex: NOTCH1, RBPJ, NOTCH) increases the expression of HES1 by transcriptional regulation.
  Evidence (PMID 7566092; Homo sapiens): Here we show that activated forms of mNotch associate with the human analogue of Su(H), KBF2/RBP-J kappa (refs 8,9) and act as transcriptional activators through the KBF2-binding sites of the HES-1 promoter.

RBPJ/NOTCH (complex) increases the expression of PAX7 by transcriptional regulation.
  Evidence (PMID 22493066; Homo sapiens, skeletal muscle, satellite cell): Constitutive Notch Activation Upregulates Pax7 and Promotes the Self-Renewal of Skeletal Muscle Satellite Cells NICD regulates Pax7 through interaction with RBP-J_, which binds to two consensus sites upstream of the Pax7 gene.
  Evidence (PMID 22493066; skeletal muscle): Both binding sites were enriched by more than 5-fold in the ChIP assay with RBP-Jk antibody, suggesting that RBP-Jk occupies these sequences in the Pax7 promoter region.

RBPJ/NOTCH (complex) increases the expression of HEY1 by transcriptional regulation.
  Evidence (PMID 21193018; Homo sapiens, breast cancer cell): Activated NICD-RBP-Jk complex displaces co-repressors and recruits coactivator (co-A) mediating the transcription of target genes such as Hes-1 (hairy enhancer of split), cyclin D, Hey-1 (hairy/enhancer-of-split related with YRPW motif) and others [1213].

RBPJ/NOTCH (complex) represses the expression of MYOD1 by transcriptional regulation.
  Evidence (PMID 10066785; Homo sapiens, C2C12 cell): Delta-induced Notch signaling mediated by RBP-J inhibits MyoD expression and myogenesis

RBPJ/NOTCH (complex) up-regulates Quiescence (phenotype) (indirect).
  Evidence (PMID 22045613; Mus musculus, satellite cell): Notch signaling is active in quiescent SCs. SC-specific deletion of recombining binding protein-J (RBP-J), a nuclear factor required for Notch signaling, resulted in the depletion of the SC pool and muscles that lacked any ability to regenerate in response to injury.

RBPJ/NOTCH (complex) up-regulates the quantity of DUSP1 by transcriptional regulation (indirect).
  Evidence (PMID 17158101; Mus musculus, skeletal muscle): Our results show that Notch specifically induces expression of MKP-1, a member of the dual-specificity MAPK phosphatase, which directly inactivates p38 to negatively regulate C2C12 myogenesis

RBPJ/NOTCH (complex) increases the expression of NRARP by transcriptional regulation.
  Evidence (PMID 11783997; Homo sapiens, myoblast, T-lymphocyte): These observations demonstrate that the nrarp gene is an evolutionarily conserved transcriptional target of the notch signaling pathway.

MYOD1 (Myoblast determination protein 1) increases the expression of MYOG by transcriptional regulation.
  Evidence (PMID 12694204; skeletal muscle): We conclude that MyoD is the major MRF that binds to the E-box from the myogenin promoter during differentiation.
  Evidence (PMID 18676376; Homo sapiens): provide a novel transcriptional paradigm for the first steps of myogenesis, where a calcineurin/NFATc3 pathway regulates myogenin induction in cooperation with MyoD during myogenesis.
  Evidence (PMID 15870273; Homo sapiens, muscle): We observed that the homeodomain factor pbx1, which cooperates with myod to stimulate myogenin expression, is constitutively bound to the myogenin promoter in a swi/snf-independent manner, suggesting a two-step mechanism in which myod initially interacts indirectly with the myogenin promoter and attracts chromatin-remodeling enzymes, which then facilitate direct binding by myod and other regulatory proteins.
  Evidence (PMID 15870273; skeletal muscle): We suggest that the interaction between MyoD and Pbx is necessary to initially target MyoD to the myogenin promoter

MYOD1 up-regulates Skeletal_muscle_differentiation (phenotype) (indirect).
  Evidence (PMID 8288123; Homo sapiens): The myogenic regulators myod, myogenin, myf5, and mrf4 share -80% amino acid identity within a basic helix-loop-helix (bHLH) motif that mediates dimerization and dna binding. [...] myogenic bHLH proteins form heterodimers with ubiquitous bHLH proteins, known as e proteins, and activate the transcription of muscle-specific genes by binding to the e-box consensus sequence (canntg) in muscle gene promoters and enhancers.

MYOG (Myogenin) destabilizes PAX7 (indirect).
  Evidence (PMID 17548510; Mus musculus, C3H10T1/2 cell): Indeed, we observed a reduction in Pax7 protein levels upon ectopic myogenin expression in MM14 myoblasts, even under proliferation conditions

MYOG up-regulates MYOG by transcriptional regulation; target in SWI/SNF complex.
  Evidence (PMID 17194702; Homo sapiens): Upon the expression of myogenin, myogenin, mef2d, and brg1 localize to the myogenin promoter to maintain myogenin expression./ Swi/snf chromatin-remodeling activity is required for myogenin expression in differentiated skeletal muscle

MYOG up-regulates Skeletal_muscle_differentiation (phenotype) (indirect).
  Evidence (PMID 28163303; Homo sapiens, skeletal muscle): During early stages of myogenesis, CIITA binds directly to myogenin (MYOG) and inactivates it, preventing MYOG-mediated induction of myogenic genes that are required for muscle differentiation and function
  Evidence (PMID 8288123; Homo sapiens, muscle): The myogenic regulators myod, myogenin, myf5, and mrf4 share -80% amino acid identity within a basic helix-loop--helix (bhlh) motif that mediates dimerization and dna binding. / myogenic bhlh proteins form heterodimers with ubiquitous bhlh proteins, known as e proteins, and activate the transcription of muscle-specific genes by binding to the e-box consensus sequence (canntg) in muscle gene promoters and enancers.

MYOG up-regulates the activity of Skeletal_muscle_differentiation (phenotype) (indirect).
  Evidence (PMID 7532173; skeletal muscle): These results suggest that at least initially, the muscle-forming regions contained cells with myogenic potential, and that this potential is lost in the myogenin mutants as development proceeds.

DUSP1 (Dual specificity protein phosphatase 1) down-regulates the activity of MAPK14 by dephosphorylation.
  Evidence (PMID 17158101; Mus musculus): Our results show that Notch specifically induces expression of MKP-1, a member of the dual-specificity MAPK phosphatase, which directly inactivates p38 to negatively regulate C2C12 myogenesis.
  Evidence (PMID 12356755; Homo sapiens, HeLa cell): Here we show that glucocorticoids synergistically enhance nthi-induced tlr2 expression via specific up-regulation of the mapk phosphatase-1 (mkp-1) that, in turn, leads to dephosphorylation and inactivation of p38 mapk, the negative regulator for tlr2 expression.
  Evidence (PMID 20626350; Homo sapiens): The activity of MAPKs can be also regulated by a family of DUSPs (dual-specificity phosphatases)/MKPs (MAPK phosphatases), which dephosphorylate both phosphotyrosine and phosphothreonine residues MKPs 1, 4, 5 and 7 can dephosphorylate p38_ and p38_ in addition to JNK MAPKs. Importantly, some MKPs are transcriptionally up-regulated by stimuli that activate MAPK signalling, and are thought to play an important role limiting the extent of MAPK activation

MEF2C (Myocyte-specific enhancer factor 2C) up-regulates Skeletal_muscle_differentiation (phenotype) (indirect).
  Evidence (PMID 10082551; Homo sapiens, muscle, skeletal muscle): During embryogenesis, the MEF2 genes are expressed throughout developing skeletal and cardiac muscle lineages, as well as in the nervous system (19, 42, 65, 68).MEF2C is the first member of the family to be expressed in developing muscle cell lineages, with transcripts appearing in precardiac cells by about embryonic day 7.75 and in skeletal muscle precursor cells within the myotome of the developing somites by embryonic day 8.5. Soon thereafter, the other MEF2 genes are expressed in overlapping patterns (19). After birth, the expression of MEF2A, -B, and -Dbecomes ubiquitous, whereas the expression of MEF2C becomes restricted to skeletal muscle, brain, and spleen

MEF2C up-regulates the activity of MYOD1 by binding.
  Evidence (PMID 9418854; Homo sapiens): Myod-e protein heterodimers interact with mef2 proteins to synergistically activate myogenesis.

NRARP (Notch-regulated ankyrin repeat-containing protein) down-regulates RBPJ/NOTCH (complex) by binding.
  Evidence (PMID 11485984; Xenopus laevis): Overexpression of nrarp in embryos blocks notch signaling and inhibits the activation of notch target genes by icd. We show that nrarp forms a ternary complex with the icd of xnotch1 and the csl protein xsu(h) and that in embryos nrarp promotes the loss of icd.

DTX1 (E3 ubiquitin-protein ligase DTX1) up-regulates the activity of NOTCH1 by ubiquitination.
  Evidence (PMID 11226752; Mus musculus, C2C12 cell): Murine homologs of deltex define a novel gene family involved in vertebrate Notch signaling and neurogenesis
  Evidence (PMID 22162134; Drosophila melanogaster): The expression of dx, which physically interacts with notch, favors a mono-ubiquitinated state of the receptor, which leads to a ligand-independent intracellular activation of notch
  Evidence (PMID 11153911; Homo sapiens): The human Deltex (DTX1) gene encodes a cytoplasmic protein that functions as a positive regulator of the Notch signaling pathway.

MAPK14 (Mitogen-activated protein kinase 14) up-regulates the activity of MEF2C by phosphorylation at Thr293 (QSAQSLAtPVVSVAT), Thr300 (TPVVSVAtPTLPGQG), Ser387 (LSLPSTQsLNIKSEP).
  Evidence (PMID 9858528; Homo sapiens; The effect has been demonstrated using Q06413-3): Our studies showed that p38 specifically phosphorylates serine 387 and threonines 293 and 300 within the mef2c transactivation domain
  Evidence (PMID 9069290; Homo sapiens; The effect has been demonstrated using Q06413-3): We found that in monocytic cells, lps increases the transactivation activity of mef2c through p38-catalysed phosphorylation.
  Evidence (PMID 21902831; Homo sapiens): As a permissive environment is created at these loci, p38 further stimulates gene expression through the phosphorylation of additional myogenic transcription factors, including mef2c and e47.

MAPK14 up-regulates the activity of DUSP1 by binding.
  Evidence (PMID 11062068; Homo sapiens, HEK-293 cell): Here we have shown that mkp-1 associates directly with p38 map kinase both in vivo and in vitro, and that this interaction enhances the catalytic activity of mkp-1. The point mutation asp-316-->asn in the c-terminus of p38, analogous to the erk2 (extracellular-signal-regulated kinase 2) sevenmaker mutation, dramatically decreases its binding to mkp-1 and substantially compromises its stimulatory effect on the catalytic activity of this phosphatase.

MAPK14 up-regulates the activity of MYOD1 (indirect).
  Evidence (PMID 15466486; Homo sapiens, muscle, skeletal muscle): Here, we show that p38 activity facilitates myod and mef2 binding at a subset of late-activated promoters, and the binding of mef2d recruits pol ii.

MAPK14 up-regulates the activity of ADAM17 by phosphorylation at Thr735 (KPFPAPQtPGRLQPA).
  Evidence (PMID 20188673; Cricetulus griseus, CHO cell): We show that p38 MAP kinase, which is activated in response to inflammatory or stress signals, directly activates TACE, a membrane-associated metalloprotease that is also known as ADAM17 and effects shedding in response to growth factors and Erk MAP kinase activation. p38alpha MAP kinase interacts with the cytoplasmic domain of TACE and phosphorylates it on Thr(735), which is required for TACE-mediated ectodomain shedding

ADAM17 (Disintegrin and metalloproteinase domain-containing protein 17) up-regulates the activity of NOTCH1 by cleavage.
  Evidence (PMID 10882063; Homo sapiens): ... here we show that an additional processing event occurs in the extracellular part of the receptor, preceding cleavage by the gamma-secretase-like activity. Purification of the activity accounting for this cleavage in vitro shows that it is due to tace (tnfalpha-converting enzyme), a member of the adam (a disintegrin and metalloprotease domain) family of metalloproteases.

Genes: ADAM17, APH1A, DLK1, DLL1, DTX1, DUSP1, HES1, HEY1, MAPK14, MEF2C, MYOD1, MYOG, NCSTN, NOTCH1, NOTCH2, NOTCH3, NOTCH4, NRARP, NUMB, PAX7, PSEN1, PSENEN, RBPJ